tetramethylpyrazine degradation (MetaCyc pathway; reactions matched in BKMS-react)

1. 2,3,5,6-tetramethylpyrazine + dioxygen + NADPH + H+ = (Z)-N,N'-(but-2-ene-2,3-diyl)diacetamide + NADP+
   enzyme:  (EC 1.14.12)
   note: natural substrates
   ids: MetaCyc RXN-15015
2. 2,3,5,6-tetramethylpyrazine + dioxygen + NADH + H+ = (Z)-N,N'-(but-2-ene-2,3-diyl)diacetamide + NAD+
   enzyme:  (EC 1.14.12)
   note: natural substrates
   ids: MetaCyc RXN-15015_WOP
3. 3-amino-2-butanol + H2O + dioxygen = CO2 + ammonium
   enzyme: no enzyme assigned
   note: natural substrates
   ids: MetaCyc RXN-15019
4. N-(3-hydroxybutan-2-yl)acetamide + NADP+ = N-(3-oxobutan-2-yl)acetamide + NADPH + H+
   enzyme:  (EC 1.1.1)
   note: natural substrates
   ids: MetaCyc RXN-15017
5. N-(3-hydroxybutan-2-yl)acetamide + H2O = 3-amino-2-butanol + acetate
   enzyme:  (EC 3.5.1)
   note: natural substrates
   ids: MetaCyc RXN-15018
6. (Z)-N,N'-(but-2-ene-2,3-diyl)diacetamide + H2O = N-(3-oxobutan-2-yl)acetamide + acetamide
   enzyme:  (EC 3.5.1)
   note: natural substrates
   ids: MetaCyc RXN-15016
Gene names in square brackets are Swiss-Prot proteins with that EC number.